Target: hsa-miR-491
Organism: Homo sapiens
Identifier: MIMAT0002807

Regulation collected from pathway and interaction resources:
- FOXO1 (Forkhead box protein O1) induces transcription of hsa-miR-491 [TransmiR; PMID 25749387]